Organism: Macaca mulatta (Rhesus macaque)

Member: Breast cancer type 1 susceptibility protein homolog, gene BRCA1, UniProt Q6J6I9, EC 2.3.2.27
  S-ubiquitinyl-[E2 ubiquitin-conjugating enzyme]-L-cysteine + [acceptor protein]-L-lysine = [E2 ubiquitin-conjugating enzyme]-L-cysteine + N(6)-ubiquitinyl-[acceptor protein]-L-lysine.
  Location: Nucleus. Chromosome. Cytoplasm
  Function: E3 ubiquitin-protein ligase that specifically mediates the formation of 'Lys-6'-linked polyubiquitin chains and plays a central role in DNA repair by facilitating cellular responses to DNA damage. It is unclear whether it also mediates the formation of other types of polyubiquitin chains. The BRCA1-BARD1 heterodimer coordinates a diverse range of cellular pathways such as DNA damage repair, ubiquitination and transcriptional regulation to maintain genomic stability. Regulates centrosomal microtubule nucleation. Required for appropriate cell cycle arrests after ionizing irradiation in both the S-phase and the G2 phase of the cell cycle. Required for FANCD2 targeting to sites of DNA damage. Inhibits lipid synthesis by binding to inactive phosphorylated ACACA and preventing its dephosphorylation. Contributes to homologous recombination repair (HRR) via its direct interaction with PALB2, fine-tunes recombinational repair partly through its modulatory role in the PALB2-dependent loading of BRCA2-RAD51 repair machinery at DNA breaks. Component of the BRCA1-RBBP8 complex which regulates CHEK1 activation and controls cell cycle G2/M checkpoints on DNA damage via BRCA1-mediated ubiquitination of RBBP8. Acts as a transcriptional activator.
Member: Probable E3 ubiquitin-protein ligase IRF2BPL, gene IRF2BPL, UniProt Q2MJS2, EC 2.3.2.27
  S-ubiquitinyl-[E2 ubiquitin-conjugating enzyme]-L-cysteine + [acceptor protein]-L-lysine = [E2 ubiquitin-conjugating enzyme]-L-cysteine + N(6)-ubiquitinyl-[acceptor protein]-L-lysine.
  Location: Nucleus
  Function: Probable E3 ubiquitin protein ligase involved in the proteasome-mediated ubiquitin-dependent degradation of target proteins. Through the degradation of CTNNB1, functions downstream of FOXF2 to negatively regulate the Wnt signaling pathway. Probably plays a role in the development of the central nervous system and in neuronal maintenance (By similarity). Also acts as a transcriptional regulator of genes controlling female reproductive function. May play a role in gene transcription by transactivating GNRH1 promoter and repressing PENK promoter (By similarity).
  Evidence for the pathway: by similarity
Member: E3 ubiquitin-protein ligase PPP1R11, gene PPP1R11, UniProt Q5TM51, EC 2.3.2.27
  S-ubiquitinyl-[E2 ubiquitin-conjugating enzyme]-L-cysteine + [acceptor protein]-L-lysine = [E2 ubiquitin-conjugating enzyme]-L-cysteine + N(6)-ubiquitinyl-[acceptor protein]-L-lysine.
Member: E3 ubiquitin-protein ligase RING1, gene RING1, UniProt Q8WMN5, EC 2.3.2.27
  S-ubiquitinyl-[E2 ubiquitin-conjugating enzyme]-L-cysteine + [acceptor protein]-L-lysine = [E2 ubiquitin-conjugating enzyme]-L-cysteine + N(6)-ubiquitinyl-[acceptor protein]-L-lysine.
  Location: Nucleus speckle
  Function: Constitutes one of the E3 ubiquitin-protein ligases that mediate monoubiquitination of 'Lys-119' of histone H2A, thereby playing a central role in histone code and gene regulation. H2A 'Lys-119' ubiquitination gives a specific tag for epigenetic transcriptional repression and participates in X chromosome inactivation of female mammals. Essential component of a Polycomb group (PcG) multiprotein PRC1-like complex, a complex class required to maintain the transcriptionally repressive state of many genes, including Hox genes, throughout development. PcG PRC1 complex acts via chromatin remodeling and modification of histones, rendering chromatin heritably changed in its expressibility. Compared to RNF2/RING2, it does not have the main E3 ubiquitin ligase activity on histone H2A, and it may rather act as a modulator of RNF2/RING2 activity (By similarity).
Member: RING finger protein 39, gene RNF39, UniProt Q5TM52, EC 2.3.2.27
  S-ubiquitinyl-[E2 ubiquitin-conjugating enzyme]-L-cysteine + [acceptor protein]-L-lysine = [E2 ubiquitin-conjugating enzyme]-L-cysteine + N(6)-ubiquitinyl-[acceptor protein]-L-lysine.
  Location: Cytoplasm
  Evidence for the pathway: by similarity
Member: TNF receptor-associated factor 6, gene TRAF6, UniProt B6CJY5, EC 2.3.2.27
  S-ubiquitinyl-[E2 ubiquitin-conjugating enzyme]-L-cysteine + [acceptor protein]-L-lysine = [E2 ubiquitin-conjugating enzyme]-L-cysteine + N(6)-ubiquitinyl-[acceptor protein]-L-lysine.
  Location: Cytoplasm. Cytoplasm, cell cortex. Nucleus. Lipid droplet
  Function: E3 ubiquitin ligase that, together with UBE2N and UBE2V1, mediates the synthesis of 'Lys-63'-linked-polyubiquitin chains conjugated to proteins, such as ECSIT, IKBKG, IRAK1, AKT1 and AKT2. Also mediates ubiquitination of free/unanchored polyubiquitin chain that leads to MAP3K7 activation. Leads to the activation of NF-kappa-B and JUN (By similarity). Seems to also play a role in dendritic cells (DCs) maturation and/or activation (By similarity). Represses c-Myb-mediated transactivation, in B-lymphocytes. Adapter protein that seems to play a role in signal transduction initiated via TNF receptor, IL-1 receptor and IL-17 receptor (By similarity). Regulates osteoclast differentiation by mediating the activation of adapter protein complex 1 (AP-1) and NF-kappa-B, in response to RANK-L stimulation (By similarity). Together with MAP3K8, mediates CD40 signals that activate ERK in B-cells and macrophages, and thus may play a role in the regulation of immunoglobulin production (By similarity). Acts as a regulator of the JNK and NF-kappa-B signaling pathways by initiating assembly of heterotypic 'Lys-63'-/'Lys-48'-linked branched ubiquitin chains that are then recognized by TAB2: TRAF6 catalyzes initial 'Lys-63'-linked-polyubiquitin chains that are then branched via 'Lys-48'-linked polyubiquitin by HUWE1. 'Lys-63'-/'Lys-48'-linked branched ubiquitin chains protect 'Lys-63'-linkages from CYLD deubiquitination. Also participates in the TCR signaling by ubiquitinating LAT (By similarity).
  Evidence for the pathway: by similarity
Member: Tripartite motif-containing protein 5, gene TRIM5, UniProt Q0PF16, EC 2.3.2.27
  S-ubiquitinyl-[E2 ubiquitin-conjugating enzyme]-L-cysteine + [acceptor protein]-L-lysine = [E2 ubiquitin-conjugating enzyme]-L-cysteine + N(6)-ubiquitinyl-[acceptor protein]-L-lysine.
  Location: Cytoplasm. Nucleus
  Function: Capsid-specific restriction factor that prevents infection from non-host-adapted retroviruses. Blocks viral replication early in the life cycle, after viral entry but before reverse transcription. In addition to acting as a capsid-specific restriction factor, also acts as a pattern recognition receptor that activates innate immune signaling in response to the retroviral capsid lattice. Binding to the viral capsid triggers its E3 ubiquitin ligase activity, and in concert with the heterodimeric ubiquitin conjugating enzyme complex UBE2V1-UBE2N (also known as UBC13-UEV1A complex) generates 'Lys-63'-linked polyubiquitin chains, which in turn are catalysts in the autophosphorylation of the MAP3K7/TAK1 complex (includes TAK1, TAB2, and TAB3). Activation of the MAP3K7/TAK1 complex by autophosphorylation results in the induction and expression of NF-kappa-B and MAPK-responsive inflammatory genes, thereby leading to an innate immune response in the infected cell. Restricts infection by human immunodeficiency virus type 1 (HIV-1) and simian immunodeficiency virus (SIV-agm). Plays a role in regulating autophagy through activation of autophagy regulator BECN1 by causing its dissociation from its inhibitors BCL2 and TAB2 (PubMed:25127057). Also plays a role in autophagy by acting as a selective autophagy receptor which recognizes and targets HIV-1 capsid protein p24 for autophagic destruction (PubMed:25127057).

Pathway: protein ubiquitination (protein modification) in Macaca mulatta (Rhesus macaque).
